cis-alkene biosynthesis

Organisms with evidence: Xanthomonas campestris
Source: MetaCyc
The source copy stores no step order; order and directions below are inferred from shared metabolites.

Steps:
1. 2 acyl-CoA + H2O => an (2R)-2-alkyl-3-oxoalkanoate + 2 coenzyme A + H+ (EC 2.3.3.20; RXN-18555)
   enzyme: acyl-CoA:acyl-CoA alkyltransferase [Xanthomonas campestris], encoded by oleA (XCC0212)
2. an (2R)-2-alkyl-3-oxoalkanoate + NADPH + H+ => a (2R,3S)-2-alkyl-3-hydroxyalkanoate + NADP+ (EC 1.1.1.412; RXN-18556)
   enzyme: 2-alkyl-3-oxo-fatty acid reductase [Xanthomonas campestris], encoded by oleD (XCC0219)
3. a (2R,3S)-2-alkyl-3-hydroxyalkanoate + ATP => a cis-3-alkyl-4-alkyloxetan-2-one + AMP + diphosphate (EC 6.1.3.1; RXN-18557)
   enzyme: 3-alkyl-4-acyloxetan-2-one synthetase [Xanthomonas campestris], encoded by oleC (XCC0218); cofactors: Mg2+
4. a cis-3-alkyl-4-alkyloxetan-2-one => a cis-alkene + CO2 (EC 4.1.1.114; RXN-18558)
   enzyme: 3-alkyl-4-alkyloxetan-2-one decarboxylase [Xanthomonas campestris], encoded by oleB (XCC0216)

Genes (4): oleA, oleD, oleC, oleB

Identifier: PWY-7869
Synonyms: olefin biosynthesis
Pathway class: Alkene Biosynthesis
Expected taxonomic range: Bacteria
